The Uncharacterized Archaeal 8 TMS (UAr8) Family (TC 9.B.288)

Transporter Classification Database family. Class 9: Incompletely Characterized Transport Systems; subclass 9.B: Putative transport proteins.

The Uncharacterized (400 - 500 aas and 8 TMSs in a 2 + 3 + 2 arrangement) (UAr8) Family

The proteins of the UAr8 family are found in archaea and bacteria. They are of about 400 - 500 aas and have 8 TMSs in a 2 (N-terminal) + 3 (middle) + 2 (C-terminal) arrangement, streaching throughout the majority of the proteins.